Relations of Homo sapiens DAPK3 in PhosphoSitePlus, through Pathway Commons

DAPK3 controls phosphorylation of BECN1 [PMID 20736484, 23878393, 25693418, 26994142, 29079782, 30057310 and 5 more]; CDC14A [PMID 23186163, 25850435, 33090408]; CDKN1A [PMID 11231573, 11463845, 11756412, 11779850, 15001356, 15173090 and 11 more]; LMO7 [PMID 33767426]; MDM2 [PMID 11504915, 11715018, 11850850, 11923280, 11960368, 11983168 and 53 more]; MYL12B [PMID 10233893, 10579722, 11278951, 11384979, 11781833, 12185584 and 77 more]; MYL9 [PMID 3036866, 3839510, 10092231, 10514500, 10704379, 11146558 and 75 more]; PPP1R14A [PMID 11287002, 12144526, 12495628, 12563012, 12604330, 12804574 and 10 more]; RPL13A [PMID 18995835, 22771119, 23071094, 23312004]; TP53 [PMID 8327466, 10202145, 10570149, 10656795, 10673500, 10673501 and 108 more]; TRIP12 [PMID 15302935, 18220336, 18452278, 18669648, 18707149, 19276368 and 37 more].
DAPK3 has its phosphorylation controlled by ROCK1 [PMID 15611134, 17158456, 20854903, 31693874].